EC 7.6.2.13: ABC-type autoinducer-2 transporter (BRENDA)

Protein in Salmonella enterica subsp. enterica serovar Typhimurium: studied in [Taga 2001]
Natural substrates and products in Salmonella enterica subsp. enterica serovar Typhimurium: ATP + H2O + (2R,4S)-2-methyl-2,3,3,4-tetrahydroxytetrahydrofuran-[AI-2-binding protein][side 1] -> ADP + phosphate + (2R,4S)-2-methyl-2,3,3,4-tetrahydroxytetrahydrofuran[side 2] + [AI-2-binding protein][side 1] [Taga 2001]
Expression in Salmonella enterica subsp. enterica serovar Typhimurium: up-regulated (enzyme expression is regulated by LuxS and autoinducer-2) [Taga 2001]
Localisation in Salmonella enterica subsp. enterica serovar Typhimurium: membrane [Taga 2001]
Names used in Salmonella enterica subsp. enterica serovar Typhimurium: Lsr ABC transporter [Taga 2001]; Lsr transporter [Taga 2001]

Protein in Salmonella enterica subsp. enterica serovar Typhi: lsrA (Q8Z2X5) [Vijayababu 2018]
Natural substrates and products in Salmonella enterica subsp. enterica serovar Typhi: ATP + H2O + (2R,4S)-2-methyl-2,3,3,4-tetrahydroxytetrahydrofuran-[AI-2-binding protein][side 1] -> ADP + phosphate + (2R,4S)-2-methyl-2,3,3,4-tetrahydroxytetrahydrofuran[side 2] + [AI-2-binding protein][side 1] [Vijayababu 2018]
Inhibitors (-) in Salmonella enterica subsp. enterica serovar Typhi: patulin [Vijayababu 2018]
Names used in Salmonella enterica subsp. enterica serovar Typhi: ATP binding cassette transferring auto inducer-2 [Vijayababu 2018]; LsrA [Vijayababu 2018]

Protein in Escherichia coli: studied in [Ha 2018]
Natural substrates and products in Escherichia coli: ATP + H2O + (2R,4S)-2-methyl-2,3,3,4-tetrahydroxytetrahydrofuran-[AI-2-binding protein][side 1] -> ADP + phosphate + (2R,4S)-2-methyl-2,3,3,4-tetrahydroxytetrahydrofuran[side 2] + [AI-2-binding protein][side 1] [Ha 2018]
Names used in Escherichia coli: AI-2 transporter [Ha 2018]; LsrACDB [Ha 2018]

Protein in Salmonella enterica subsp. enterica serovar Typhimurium ATCC 14028: studied in [Taga 2001]
Natural substrates and products in Salmonella enterica subsp. enterica serovar Typhimurium ATCC 14028: ATP + H2O + (2R,4S)-2-methyl-2,3,3,4-tetrahydroxytetrahydrofuran-[AI-2-binding protein][side 1] -> ADP + phosphate + (2R,4S)-2-methyl-2,3,3,4-tetrahydroxytetrahydrofuran[side 2] + [AI-2-binding protein][side 1] [Taga 2001]

References:
[Vijayababu 2018] Vijayababu, P.; Samykannu, G.; Antonyraj, C.; Thomas, J.; Narayanan, S.; Basheer Ahamed, S.; Piramanayagam, S. Patulin interference with ATP binding cassette transferring auto inducer-2 in Salmonella typhi and biofilm inhibition via quorum sensing (2018), Inform. Med. Unlocked, 11, 9-14 .
[Taga 2001] Taga, M.; Semmelhack, J.; Bassler, B. The LuxS-dependent autoinducer Al-2 controls the expression of an ABC transporter that functions in Al-2 uptake in Salmonella typhimurium (2001), Mol. Microbiol., 42, 777-793 .
[Ha 2018] Ha, J.H.; Hauk, P.; Cho, K.; Eo, Y.; Ma, X.; Stephens, K.; Cha, S.; Jeong, M.; Suh, J.Y.; Sintim, H.O.; Bentley, W.E.; Ryu, K.S. Evidence of link between quorum sensing and sugar metabolism in Escherichia coli revealed via cocrystal structures of LsrK and HPr (2018), Sci. Adv., 4, eaar7063 .